GINsim logical model, repository saran-pankaew/autophagy: Atg_stress_v10 (part 1 of 2)


Species
- Apoptosis: levels 0-1. Ok
- Proliferation: levels 0-1
- O_stress: levels 0-1; fixed
- Growth_factor: levels 0-1; fixed
- TNF_receptor and trail receptor: symbol TNF_R_or_DR; levels 0-1; fixed
- AA_Starvation: levels 0-1; fixed
- Nrf2: symbol NFE2L2; levels 0-1. NFE2L2   Keap1 [1,max] ; negative Fact : Direct interaction between Nrf2 and Keap1. Interaction leads to ubiquitination and degradation of Nrf2. Organism : N/A Personnal comment : A lot of diverse experimental data comfirm this interaction. Confidence : 9.9/10  GSK-3 [1,max] ; negative β-TrCP [1,max] ; negative SCF_C [1,max] ; negative Fact : Nrf2 est phosphorilé par GSK-3, ce qui permet sa dégradation par le complexe B-TrCP+SCF_E3. Tout cela indépendament de Keap1. Organism : HEK293 Confidence : 8/10  "SCF/{beta}-TrCP promotes glycogen synthase kinase 3-dependent degradation of the Nrf2 trans
- Keap1: symbol KEAP1; levels 0-1. KEAP1   p21 [1,max] ; negative Fact : p21 interact with Nrf2 DLG domain, partially disrupting its association with Keap1, hence preventing the ubiquitination of Nrf2 and upregulating it. Confidence : 8/10  "Direct interaction between Nrf2 and p21(Cip1_WAF1) upregulates the Nrf2-mediated antioxidant response" "PGAM5 tethers a ternary complex containing Keap1 and Nrf2 to mitochondria." PMID : 18387606  p62 [1,max] ; negative Fact : p62 interact with Keap1 through its KIR motif. This interaction competitively disrupt the Keap1/Nrf2 interaction. Increase in p62 leads to stabilization of Nrf2. Conf
- GSK-3: symbol GSK3A; levels 0-1. GSK3A   Akt [1,max] ; negative S6K [1,max] ; negative "The PTEN-PI3K pathway: of feedbacks and cross-talks" PMID : 18794886
- Nqo1: symbol NQO1; levels 0-1. NQO1   Nrf2 [1,max] ; positive Fact : KO/rescue successif de la cascade p62/Keap1/Nrf2/Nqo1/P53 avec des siRNA et des expressions ectopic. Il y a bien un ARE dans le promoter de Nqo1. Nrf2 augmente l'expression de Nqo1. Organism : HCT116 Confidence : 7.5/10 "Persistent expression of Nqo1 by p62-mediated Nrf2 activation facilitates p53-dependent mitotic catastrophe" PMID : 21821009
- LKB1: symbol STK11; levels 0-1. STK11  Fact : LKB1 is phosphorilated by ATM during ROS (H2O2) exposure.  Organism : HEK293; MEF Confidence : 7.5 "ATM signals to TSC2 in the cytoplasm to regulate mTORC1 in response to ROS" PMID: 20160076
- p38_alpha: symbol AHSA1; levels 0-1. AHSA1   LKB1 [1,max] ; positive Fact : p38 is phosphorilated (activated) in a LKB1 dependent manner when cells are subject to H2O2 stress. This activation is suspected to be mediated by MAP3Ks. Organism : MEF; HeLa Confidence : 7/10 "LKB1 reduces ROS-mediated cell damage via activation of p38" PMID : 25263448
- ATM: levels 0-1. ATM  ROS_high [1,max] ; positive Fact : the ATM-dependant repression of mTOR_C1 is activated in a dose-depdant manner by ROS Organism : HEK293; MEF Confidence : 7.5 "ATM signals to TSC2 in the cytoplasm to regulate mTORC1 in response to ROS" PMID: 20160076
- Ulk_Complexe: symbol Ulk_C; levels 0-1. Atg13 [1,max] ; positive "Autophagy, mitochondria and oxidative stress: cross-talk and redox signalling" PMID : 22187934  FIP200 [1,max] ; positive "Self-consumption: the interplay of autophagy and apoptosis" PMID : 24401948  Ulk1 [1,max] ; positive "Autophagy, mitochondria and oxidative stress: cross-talk and redox signalling" PMID : 22187934
- p21_CDKN1A_waf1: symbol p21; levels 0-1. CDKN1A   p53 [1,max] ; positive Fact : p21 is upregulated by p53 Organism : N/A Confidence : 9.9/10 "p53-Dependent and independent expression of p21 during cell growth, differentiation, and DNA damage" PMID : 7774811  FOXO [1,max] ; positive Fact : Forkhead binding element in p21 promoter, closely matching the FOXO subfamily binding site. Mutation in this site cancel the response to TGFB of this promoter. FOXO bind to the promoter after TGFB stimulation. Increase of p21 after TGFB stimulation is dependent of the binding of FOXO on its promoter. Organism : Hacat; DU145; PC3; U87MG; human primar
- p53_nuclear: symbol TP53_nuc; levels 0-1. TP53   Nqo1 [1,max] ; positive Fact : KO/rescue successif de la cascade p62/Keap1/Nrf2/Nqo1/P53 avec des siRNA et des expressions ectopic. Il y a bien un ARE dans le promoter de Nqo1. Nrf2 augmente l'expression de Nqo1. Organism HCT116 Personnal comment : Paper speaks of increased stabilisation and action of p53, so no actual indication of the compartiment of p53. Confidence : 7.5/10 "Persistent expression of Nqo1 by p62-mediated Nrf2 activation facilitates p53-dependent mitotic catastrophe" PMID : 21821009  Mdm2 [1,max] ; negative Fact : Ubiquitinilation of p53 by Mdm2 "p53 and autophagy in c
- FOXO: levels 0-1. FOXO*  Akt [1,max] ; negative Fact : Akt phosphorilate FOXO, Preventing it from entering the nucleus (FOXO is a transcription factor). Organism : CCL39 Personnal comment : Fact backed up by numerous other publications. Confidence : 9/10 "Akt promotes cell survival by phosphorylating and inhibiting a Forkhead transcription factor" PMID : 15084259  TGFB [1,max] ; positive Fact : FOXO bind to the promoter of p21 after TGFB stimulation. the TGFB activation of FOXO is indirect and would actually be mediated by Smad3 and Smad4. Organism : Hacat; DU145; PC3; U87MG; human primary keratinocytes confide
- mTor_C1: symbol MTOR; levels 0-1. Starvation [1,max] ; negative  "Autophagy, mitochondria and oxidative stress: cross-talk and redox signalling"  Raptor [1,max] ; negative Fact : Phosphorilation of raptor by AMPK is necessary for the inhibition of mTOR kinase activity. Phosphorilated raptor coprecipitate with mTOR. Organism : HEK293, C2C12 Confidence : 8/10 "AMPK phosphorylation of raptor mediates a metabolic checkpoint" PMID : 18439900  RagD [1,max] ; positive Fact : The Rag proteins are likely to be activators of mTORC1. However, it seems that RagC is actually the key player, and interacts with raptor. Organism : HEK293 Pers
- Atg13: symbol ATG13; levels 0-1. ATG13   mTor_C [1,max] ; negative Fact : inhibiting phosphorilation of ATG13 "Autophagy, mitochondria and oxidative stress: cross-talk and redox signalling" PMID : 22187934 "Autophagy regulation by nutrient signaling" PMID: 24343578
- FIP200: symbol RB1CC1; levels 0-1. RB1CC1   p53_cyto [1,max] ; negative Fact : TP53 interacts with RB1CC1.  "Self-consumption: the interplay of autophagy and apoptosis" PMID : 24401948 "p53 inhibits autophagy by interacting with the human ortholog of yeast Atg17, RB1CC1/FIP200" PMID: 21775823
- p53_cyto: symbol TP53_cyto; levels 0-1. TP53  Mdm2 [1,max] ; negative Fact : Mdm2 permet l'ubiquitination de p53.  Organism : Mouse macrophages Personnal comment : L'inhibition de mdm2 entraine ainsi une augmentation de la forme cytosolique de p53 mais pas forcement de sa forme nucléaire. Confidence : 8.5/10 "Transcription factor Nrf2 maintains the basal expression of Mdm2: An implicationof the regulation of p53 signaling by Nrf2" PMID : 21211512 "p53 and autophagy in cancer: Guardian of the genome meets guardian of the proteome" PMID : 21112207  Nqo1 [1,max] ; positive Fact : Paper speaks of increased stabilisation and action of p5
- Ulk1: symbol ULK1; levels 0-1. ULK1   AMPK [1,max] ; positive "Autophagy, mitochondria and oxidative stress: cross-talk and redox signalling" PMID : 22187934  mTor_C [1,max] ; negative fact : inhibiting phosphorilation (ser757) "Role of AMPK-mTOR-Ulk1/2 in the Regulation of Autophagy: Cross Talk, Shortcuts, and Feedbacks" PMID : 22025673 "Autophagy regulation by nutrient signaling" PMID: 24343578  TRAF6 [1,max] ; positive Fact : The ubiquitinilation by TRAF6 on Lys63 increas the stability and activity of Ulk1. It also facilitate its self association Organism : HEK29; MEF Confidence : 8/10 "mTOR inhibits autophagy by control
- AMPK: symbol PRKA; levels 0-1. PRKA*  ATP_low [1,max] ; positive Fact : 2DG (respiratory chain uncoupling chemical) treatment induce the phosphorilation of AMPK, hence an increase of its activity. Organism : HEK293; C2C12 Personnal comment : The energy sensing role of AMPK is well documented and an broadly accepted fact. Confidence : 9/10 "TSC2 mediates cellular energy response to control cell growth and survival" PMID : 14651849  Ulk1 [1,max] ; negative "Role of AMPK-mTOR-Ulk1/2 in the Regulation of Autophagy: Cross Talk, Shortcuts, and Feedbacks" PMID : 22025673  Fact : Once phosphorilated by ATM, LKB1 phosphorilate (acti
- PERK: symbol EIF2AK3; levels 0-1. EIF2AK3   ER_stress [1,max] ; positive Fact : Er_stress activate EIF2AK3(PERK) "Calcium homeostasis and ER stress in control of autophagy in cancer cells" PMID: 25821797 "Nrf2-Keap1 defines a physiologically important stress response mechanism" PMID : 15519281 "Mechanisms of ER Stress-Mediated Mitochondrial Membrane Permeabilization" PMID: 20169117  cMyc [1,max] ; positive Fact : cMyc induce a ER stress, hence activating PERK
- Raptor: symbol RPTOR; levels 0-1. RPTOR   AMPK [1,max] ; positive Fact : Raptor present an AMPK specific phosphorilation site. Activation of AMPK induce phosphorilation (activation) of raptor in-vivo. Organism : HEK293, C2C12 Confidence : 8/10 "AMPK phosphorylation of raptor mediates a metabolic checkpoint" PMID : 18439900  Ulk1 [1,max] ; negative "Role of AMPK-mTOR-Ulk1/2 in the Regulation of Autophagy: Cross Talk, Shortcuts, and Feedbacks" PMID : 22025673  RagA-B [1,max] ; positive Fact : RagA and B proteins, when bound with GTP, interact with raptor, hence recruting the mTor-Raptor complexe to the lysosome (Rag proteins are
- TSC2_C: symbol TSC2; levels 0-1. TSC2 /TSC1  AMPK [1,max] ; positive Fact : 2DG treatment (see AMPK node) induce TSC2 phosphorilation, but not when AMPK is knockdown. Also, TSC2 possesses AMPK phosphorilation sites. Personnal comment : Knock downs performed with siRNA. Confidence : 7/10 "TSC2 mediates cellular energy response to control cell growth and survival" PMID : 14651849  Akt [1,max] ; negative "The PTEN–PI3K pathway of feedbacks and cross-talks" PMID : 18794886  p53_nuc [1,max] ; positive Fact : TSC2 transcription upregulated by p53 "Regulation of autophagy by stress-responsive transcription factors" PMID : 23726895
- AMBRA1: levels 0-1. AMBRA1   Ulk1 [1,max] ; positive Fact : Phosphorilation by ULK1 detach AMBRA1 from its cytosqueleton docking site, hence recruiting it to the "Exocyst".  Organism : HEK293; MEF Confidence  : 7/10  mTor_C1 [1,max] ; negative Fact : inactivating phosphorilation by mTor_C1 on Ser52 Organism : HEK293; MEF Confidence  : 8/10 "mTOR inhibits autophagy by controlling ULK1 ubiquitylation, self-association and function through AMBRA1 and TRAF6" PMID : 23524951 "mTOR, AMBRA1, and autophagy : An intricate relationship" PMID : 23907135 "Role of AMPK-mTOR-Ulk1/2 in the Regulation of Autophagy: Cross Talk, S
- Mdm2: symbol MDM2; levels 0-1. MDM2  Nrf2 [1,max] ; positive Fact : Mdm2 possède un element ARE dans son premier intron. Son expression et son activité BASALE seulement sont corrélées avec l'expression de Nrf2. Organism : Mouse macrophages Confidence : 7.5/10 "Transcription factor Nrf2 maintains the basal expression of Mdm2: An implicationof the regulation of p53 signaling by Nrf2" PMID : 21211512  Akt [1,max] ; negative "The PTEN-PI3K pathway: of feedbacks and cross-talks" PMID : 18794886  p53_nuc [1,max] ; positive Fact : p53 is a transcription factor of Mdm2 "p53 and autophagy in cancer: Guardian of the genome meets guar
- Bcl2_BECN1_complexe: symbol BCL2_BECN1_C; levels 0-1. BCL2   p62 [1,max] ; negative Fact : p62 co-ip avec Bcl-2, l'expression protéique de LC3-II est corrélé avec elle de p62 Personnal comment : SiRNA knock downs et Co-ip non croisé (antiBcl-2 only) sur Hela et HEK293. Les knock down sont tout ou rien, on aurait aimé voir un gradient (Surtout que leur SiRNA semble totalement anhihiler l'expression de leur coble, ce qui est bizar pour du siRNA). Confidence : 4/10 "Bcl-2-dependent upregulation of autophagy by sequestosome 1/p62 in vitro" PMID : 23564079   Noxa [1,max] ; negative Bax [1,max] ; negative Puma [1,max] ; negative Fact : These factors co
- Beclin1: symbol BECN1; levels 0-1. BECN1   BCL2_C [1,max] ; negative "Self-consumption: the interplay of autophagy and apoptosis" PMID : 24401948  Ulk_C [1,max] ; positive Fact : Ulk-1 (and Ulk-2) phosphorilate Beclin-1 in amino-acid starvation conditions. This phosphorilation is critical for the production of PI3P by the Beclin-1_VPS34_Atg14L/UVRAG complexes at the forming phagophore. This phosphorilation only affect Beclin-1_VSP34_Atg14L/UVRAG complexes, but not Beclin-1_VPS34 complexes. Organism : Mouse Embrionic Fibroblast; C. Elegans Confidence : 8/10 "ULK1 induces autophagy by phosphorylating Beclin-1 and activating VPS34
- Akt: symbol AKT1; levels 0-1. AKT*  PIK3CA [1,max] ; positive PPP2RA [1,max] ; negative MTOR_C2 [1,max] ; positive "The PTEN–PI3K pathway of feedbacks and cross-talks" PMID : 18794886
- PI3K_C1: symbol PIK3CA; levels 0-1. PIK3CA   PTEN [1,max] ; negative PDGFRA-B [1,max] ; positive IRS1 [1,max] ; positive "The PTEN–PI3K pathway of feedbacks and cross-talks" PMID : 18794886  IKBKB [1,max] ; negative Fact : Direct inhibitory phosphorilation of the PIK3R1 subunit "Regulation of autophagy by stress-responsive transcription factors" PMID : 23726895  RAS [1,max] ; positive GAB [1,max] ; positive RTK [1,max] ; positive Fact : PI3K can be activated either by direct binding to activated RTK, binding to GAP, or by activated RAS. "RAS Interaction with PI3K: More Than Just Another Effector Pathway" PMID : 21779497
- RagA_and_B: symbol RRAGA; levels 0-1. RRAGA   AA_Starvation [1,max] ; positive AA [1,max] ; negative Fact : RagA and B proteins, when bound with GTP, interact with raptor, hence recruting the mTor-Raptor complexe to the lysosome (Rag proteins are bound to the lysosome), where mTor is activated (by Rheb). Rag are GTPases, so when they bound GTP, they lyse it to GDP then dissociate from it. It is uspected that Sestrins regulate the activation of mTor through RagA and B proteins because they prevent the dissociation of GDP from RagA and B, hence decreasing the Rag-GTP/Rag-GDP ratio (hence eventually inhibiting mTor_C1). The activity
- Atg14L: symbol ATG14; levels 0-1. ATG14  Beclin1 [1,max] ; positive Fact : Atg14L Must be in complexe with Beclin1 and VSP34 to recruit Beclin at the forming phagophore, hence allowing it to be phosphorilated by the Ulk complexe. Organism : Mouse Embrionic Fibroblast; C. Elegans Confidence : 8/10 "ULK1 induces autophagy by phosphorylating Beclin-1 and activating VPS34 lipid kinase" PMID : 23685627  FOXO [1,max] ; positive Fact : Transcription activation of ATG14 by FOXO1 "Regulation of autophagy by stress-responsive transcription factors" PMID : 23726895
- VPS34: symbol PIK3C3; levels 0-1. PIK3C3   Atg14L [1,max] ; positive Beclin1 [1,max] ; positive Fact : VPS34 produces PI3P specifically for the elongation of the autophagosome when in complexe with activated Beclin-1 and Atg14L Organism : Mouse Embrionic Fibroblast; C. Elegans Confidence : 8/10 "ULK1 induces autophagy by phosphorylating Beclin-1 and activating VPS34 lipid kinase" PMID : 23685627  KIAA0226 [1,max] ; negative UVRAG [1,max] ; positive "The Beclin 1-VPS34 complex--at the crossroads of autophagy and beyond" PMID : 20356743  Rab5 [1,max] ; positive "Maturation of autophagosomes and endosomes: A key role for Rab7" PM
- Rab7: symbol RAB7A; levels 0-1. RAB7A   UVRAG [1,max] ; positive "The Beclin 1-VPS34 complex--at the crossroads of autophagy and beyond" PMID : 20356743  Mon1_Ccz1_C [1,max] ; positive Fact : Mon1_Ccz1_C activate a GEF (VPS39 ?) of Rab7 and displaces Rabex5, thus inactivating Rab5. It also controls the localisation of Rab7 on the late endosomes (and autophagosomes ?). "Maturation of autophagosomes and endosomes: A key role for Rab7" PMID : 23220125
- UVRAG_Free: symbol UVRAG; levels 0-1. UVRAG  PIK3C3 [1,max] ; positive Fact : UVRAG interacts with PIK3C3 on the autophagosome membrane "Maturation of autophagosomes and endosomes: A key role for Rab7" PMID : 23220125
- PI3P: levels 0-1. VSP34 [1,max] ; positive Fact : VPS34 produces PI3P specifically for the elongation of the autophagosome when in complexe with activated Beclin-1 and Atg14L Organism : Mouse Embrionic Fibroblast; C. Elegans Confidence : 8/10 "ULK1 induces autophagy by phosphorylating Beclin-1 and activating VPS34 lipid kinase" PMID : 23685627
- LC3-II: symbol MAP1LC3A_II; levels 0-1. MAP1LC3A   LC3-I [1,max] ; positive Atg3 [1,max] ; positive Fact : Once LC3-1 is recruited to the PAS thanks to its interaction with Atg3, LC3-1 is lipidated (due to the high concentration of PE at the PAS). This lipidation is critical for the elongation of the forming phagophore.  "Dynamics and diversity in autophagy mechanisms: lessons from yeast" PMID : 19491929 "Biology and trafficking of ATG9 and ATG16L1, two proteins that regulate autophagosome formation" PMID : 23669359  PKA [1,max] ; negative Fact : PKA phosphorilate LC3 on Ser 12, preventing its lipidation. Organism : SH-SY5Y (mammal)
- Atg3: symbol ATG3; levels 0-1. ATG3  Atg7 [1,max] ; positive Atg16L_Atg5_Atg12 [1,max] ; positive Fact : Atg3 is bound to LC3-I thanks to Atg7. Then it interacts with Atg12 from the Atg5/Atg12Atg/16L complexe, hence it is dragged along with this complexe and recruit LC3-I to the PAS. "Biology and trafficking of ATG9 and ATG16L1, two proteins that regulate autophagosome formation" PMID : 23669359
- S6K: symbol RPS6KB1; levels 0-1. RPS6KB1   mTor_C [1,max] ; positive "The PTEN-PI3K pathway: of feedbacks and cross-talks" PMID : 18794886
- IRS1: levels 0-1. IRS1   S6K [1,max] ; negative "The PTEN-PI3K pathway: of feedbacks and cross-talks" PMID : 18794886  Insuline [1,max] ; positive Fact : IRS1 is activated by binding of insuline to its receptor "RAS Interaction with PI3K: More Than Just Another Effector Pathway" PMID : 21779497
- PTEN: levels 0-1. PTEN  ROCK [1,max] ; positive NEDD4-1 [1,max] ; negative "The PTEN–PI3K pathway of feedbacks and cross-talks" PMID : 18794886  p53_nuc [1,max] ; positive Fact : PTEN transcription upregulated by p53 "Regulation of autophagy by stress-responsive transcription factors" PMID : 23726895
- Autophago_synthesis: symbol Atphgo_form; levels 0-1. PI3P [1,max] ; positive "The Beclin 1-VPS34 complex--at the crossroads of autophagy and beyond" PMID : 20356743 LC3-II [1,max] ; positive "Dynamics and diversity in autophagy mechanisms: lessons from yeast" PMID : 19491929
- Autophagosome_maturation: symbol Atphgo_mat; levels 0-1. Rubicon [1,max] ; negative Rab7 [1,max] ; positive "The Beclin 1-VPS34 complex--at the crossroads of autophagy and beyond" PMID : 20356743
- Rheb: symbol RHEB; levels 0-1. RHEB   Akt [1,max] ; negative TSC2_C [1,max] ; negative "The PTEN-PI3K pathway: of feedbacks and cross-talks" PMID : 18794886
- FKBP38: symbol FKBP8; levels 0-1. FKBP8   Rheb [1,max] ; negative "The PTEN-PI3K pathway: of feedbacks and cross-talks" PMID : 18794886
- PP2A: symbol PPP2R; levels 0-1. PPP2R*  FOXO [1,max] ; positive Fact : direct inhibition by FOXO members "The PTEN–PI3K pathway of feedbacks and cross-talks" PMID : 18794886
- PDGFRA_and_B: symbol PDGFRA; levels 0-1. PDGFRA; PDGFRB   mTor_C [1,max] ; negative Fact: Transcriptionnal regulation "The PTEN–PI3K pathway of feedbacks and cross-talks" PMID : 18794886
- eIF4E: symbol EIF4E; levels 0-1. EIF4E   4EBP1 [1,max] ; negative "The PTEN–PI3K pathway of feedbacks and cross-talks" PMID : 18794886
- RhoA: symbol RHOA; levels 0-1. RHOA   PI3K_C1 [1,max] ; negative "The PTEN–PI3K pathway of feedbacks and cross-talks" PMID : 18794886
- ROCK: levels 0-1. ROCK*  RhoA [1,max] ; positive "The PTEN–PI3K pathway of feedbacks and cross-talks" PMID : 18794886
- NEDD4-1: symbol NEDD4; levels 0-1. NEDD4   PI3K_C1 [1,max] ; positive "The PTEN–PI3K pathway of feedbacks and cross-talks" PMID : 18794886
- 4E-BP1: symbol EIF4EBP1; levels 0-1. EIF4EBP1  mTor_C1 [1,max] ; positive "The PTEN–PI3K pathway of feedbacks and cross-talks" PMID : 18794886
- TRAF6: levels 0-1. TRAF6   AMBRA1 [1,max] ; positive Fact : AMBRA1 (when in complexe with Ulk1) interact with TRAF6, allowing Ulk1 ubiquitinilation on Lys 63 by TRAF6.  Organism : HEK293; MEF Confidence : 8/10 "mTOR inhibits autophagy by controlling ULK1 ubiquitylation, self-association and function through AMBRA1 and TRAF6" PMID : 23524951 "mTOR, AMBRA1, and autophagy : An intricate relationship" PMID : 23907135  A20 [1,max] ; negative Fact : A20 deubiquitinilated TRAF6, hence inhibiting it. Organism : HEK293; RAW 264.7 Confidence : 8/10 "TRAF6 and A20 regulate lysine 63-linked ubiquitination of Beclin-1 to con
- TFEB: levels 0-1. TFEB   mTor_C [1,max] ; negative "mTOR, AMBRA1, and autophagy : An intricate relationship" PMID : 23907135  MAP3K [1,max] ; negative Fact : Phosphorilation on S142 by MAP3K prevent TFEB from going into the nucleus "A Non-canonical MEK_ERK Signaling Pathway Regulates Autophagy via Regulating Beclin 1" PMID : 19520853
- cMyc: symbol MYC; levels 0-1. MYC  AMBRA1 [1,max] ; negative Fact : This is an indirect inhibition. AMBRA1 activate the specific dephosphorilation (inactivation) of cMyc by activating PP2A (a phosphatase, wich is specifically directed toward cMyc when activated by AMBRA1). Organism : HEK293; MEF Confidence : 6.5/10 "AMBRA1 links autophagy to cell proliferation and tumorigenesis by promoting c-Myc dephosphorylation and degradation" PMID : 25438055   GSK3A [1,max] ; negative MAP3K [1,max] ; positive http://arn.elte.hu/protein/P01106
- Mon1_Ccz1_C: symbol MON1A; levels 0-1. MON1A; CCZ1   PI3P [1,max] ; positive Fact : Hypothetically, MON1A binds to endosomes that have high PI3P concentration, allowing the Rab5/Rab7 transition by froming a complexe with Ccz1. "Maturation of autophagosomes and endosomes: A key role for Rab7" PMID : 23220125
- Atg16L_Atg5_Atg12: levels 0-1. PI3P [1,max] ; positive Fact : The formation of the Atg5/Atg12/Atg16L complexe (2:2:2 stochiometry) allow revealing the membrane interacting region of Atg5. Also, this complexe seems to be attracted to the PI3P produced by the VSP34 at the PAS. "Biology and trafficking of ATG9 and ATG16L1, two proteins that regulate autophagosome formation" PMID : 23669359  IKBKB [1,max] ; positive Fact : transactivation of ATG5 stimulated by IKBKB (indepedant of RELA) "Regulation of autophagy by stress-responsive transcription factors" PMID : 23726895  FOXO [1,max] ; positive Fact : Transcription activation o
- NFκB: symbol NFkappaB; levels 0-1. I_kappa_B [1,max] ; negative "KrasG12D-Induced IKK2_β_NF-κB Activation by IL-1α and p62 Feedforward Loops Is Required for Development of Pancreatic Ductal Adenocarcinoma" PMID : 22264792
- IKBKB: levels 0-1. IKBKB   TRAF6 [1,max] ; positive "KrasG12D-Induced IKK2_β_NF-κB Activation by IL-1α and p62 Feedforward Loops Is Required for Development of Pancreatic Ductal Adenocarcinoma" PMID : 22264792
- IκB: symbol NFKBIA; levels 0-1. IKK2 [1,max] ; negative "KrasG12D-Induced IKK2_β_NF-κB Activation by IL-1α and p62 Feedforward Loops Is Required for Development of Pancreatic Ductal Adenocarcinoma" PMID : 22264792
- Autop_digestion: levels 0-1
- pRB: levels 0-1. p21 [1,max] ; positive Fact : p21 inhibit the cyclin dependent kinase that inhibit pRB "p53 and autophagy in cancer: guardian of the genome meets guardian of the proteome" PMID : 21112207
- Cell_cycle: levels 0-1. pRB [1,max] ; negative Fact : As long as pRB is active, the cell cycle is reversibly stopped. "p53 and autophagy in cancer: guardian of the genome meets guardian of the proteome" PMID : 21112207
- Bax: symbol BAX; levels 0-1. NFkappaB [1,max] ; negative Fact : downregulation of transcription by NFkappaB "Regulation of autophagy by stress-responsive transcription factors" PMID : 23726895  BCL2 [1,max] ; negative Fact : BCL2 prevent the pro-apoptotic activity of other Bcl-2 like proteins (BAX and BAK) "Apoptosis Regulation at the Mitochondrial Outer Membrane" PMID: 24453042  BCL2L11 [1,max] ; positive Fact : Simple depletion of BCL-2 isn't enough to induce MOMP. BAX must also be activated by Bim or Bid in order to trigger MOMP. BID [1,max] ; positive Fact : BID is cleaved by caspase 8, and its cleaved form can activa
- Puma: symbol BBC3; levels 0-1. Atphgo_mat [1,max] ; negative Fact : When autophagy increase, BBC3 level decrease "Autophagy controls the kinetics and extent of mitochondrial apoptosis by regulating PUMA levels" PMID: 24685133  mRNA_BBC3 [1,max] ; positive "Sp1 is involved in H2O2-induced PUMA gene expression and apoptosis in colorectal cancer cells" PMID: 18811981 "Sp1 and p73 activate PUMA following serum starvation" PMID: 18579560